MNXR179786: SULR syn 1

Reaction: hydrogen sulfide + an oxidized ferredoxin [iron-sulfur] cluster + H2O = a reduced ferredoxin [iron-sulfur] cluster + sulfite
Not balanced or not checked.

The same reaction in each source database:
- BiGG SULR_syn_1 (SULR syn 1): H+ + Sulfite + Reduced ferredoxin = H2O H2O + Hydrogen sulfide + Oxidized ferredoxin
- ModelSEED rxn31409 (R_Hydrogen_sulfide_ferredoxin_oxidoreductase; R_R00859_c): Sulfite + Reducedferredoxin = H2O + H2S + Oxidizedferredoxin
